Reaction: CO2 (MNXM13) + 22:0-18:3-PE (MNXM32628) = H(+) (MNXM1) + 22:0-18:3-PS (MNXM32629)
Mass and charge balanced.
Compounds:
- CO2 (MNXM13; chebi:16526), CO2, charge 0, SMILES O=C=O
- 22:0-18:3-PE (MNXM32628; chebi:191343), C45H84NO8P, charge 0, SMILES CC/C=C\C/C=C\C/C=C\CCCCCCCC(=O)O[C@H](COC(=O)CCCCCCCCCCCCCCCCCCCCC)COP(=O)([O-])OCC[NH3+]
- H(+) (MNXM1; mnx:PROTON), H, charge 1, SMILES [H+]
- 22:0-18:3-PS (MNXM32629; chebi:191358), C46H83NO10P, charge -1, SMILES CC/C=C\C/C=C\C/C=C\CCCCCCCC(=O)O[C@H](COC(=O)CCCCCCCCCCCCCCCCCCCCC)COP(=O)([O-])OC[C@H]([NH3+])C(=O)[O-]

The same reaction in each source database:
- ModelSEED: H+ + 1-22:0-2-18:3-phosphatidylserine = CO2 + 1-22:0-2-18:3-phosphatidylethanolamine

Names: phosphatidylserine decarboxylase; PHOSPHASERDECARB-RXN.c.metaexp.CPD-8391_CPD-8406; PS decarboxylase; phosphatidyl-L-serine carboxy-lyase; phosphatidyl-L-serine carboxy-lyase (phosphatidylethanolamine-forming); PHOSPHASERDECARB-RXN.m.metaexp.CPD-8391_CPD-8406
EC numbers: 4.1.1.65 (phosphatidylserine decarboxylase)
Source identifiers: ModelSEED rxn36976, ModelSEED rxn36999
MetaNetX MNXR182110
